# S2a-S4a:*-O1d:C1a+C1b-C1a+C1b
KEGG reaction class RC03500 (atom-type changes at the reaction centre, the different atoms and the matched atoms)

## Substrate-product pairs
* Glucoiberin / Glucoiberverin
* Glucoerucin / Glucoraphanin
* omega-(Methylthio)alkyl-glucosinolate / omega-(Methylsulfinyl)alkyl-glucosinolate

## Reactions
* Glucoiberverin + NADPH + H+ + Oxygen <=> Glucoiberin + NADP+ + H2O (R13773)
* Glucoerucin + NADPH + H+ + Oxygen <=> Glucoraphanin + NADP+ + H2O (R13775)
* omega-(Methylthio)alkyl-glucosinolate + NADPH + H+ + Oxygen <=> omega-(Methylsulfinyl)alkyl-glucosinolate + NADP+ + H2O (R11804)
